Class: enzyme

Members:
- citron rho-interacting serine/threonine kinase: CIT (citron rho-interacting serine/threonine kinase)

Target family: Other DMPK family kinases